Organism: Homo sapiens

Regulation collected from pathway and interaction resources:
ATM (Serine-protein kinase ATM) activates [this gene product] [PhosphoSite, SIGNOR, SPIKE, Sparser; PMID 32615088, 33898522, 17525332]
MAPK1 (Mitogen-activated protein kinase 1) activates [this gene product] [PhosphoSite, SIGNOR, iPTMnet; PMID 33217317]
MAPK3 (Mitogen-activated protein kinase 3) activates [this gene product] [PhosphoSite, SIGNOR, iPTMnet; PMID 33217317]
TBK1 (Serine/threonine-protein kinase TBK1) activates [this gene product] [SIGNOR; PMID 35172162]
Signalling regulators without a cited paper, each activates [this gene product]: DYRK2, NEK3, WEE1 [PhosphoNetworks, Wang]
E2F4 (Transcription factor E2F4) induces transcription of [this gene product] [DoRothEA-A, HTRIdb, PAZAR, RegNetwork, TRED, DoRothEA confidence A; PMID 17531812]
hsa-miR-126* targets the mRNA of [this gene product] [miRTarBase; PMID 33098220]
hsa-miR-186 targets the mRNA of [this gene product] [miRTarBase; PMID 38463829]
hsa-miR-20b* targets the mRNA of [this gene product] [miRTarBase; PMID 32826852]
hsa-miR-302a-3p targets the mRNA of [this gene product] [miRTarBase; PMID 34286671]
hsa-miR-33a* targets the mRNA of [this gene product] [miRTarBase; PMID 27856248]
hsa-miR-93-3p targets the mRNA of [this gene product] [miRTarBase; PMID 33660100]
Phosphorylation at Ser43 by ATM [PhosphoSite, SIGNOR, Sparser; PMID 32615088, 33898522]; MAPK1 [PhosphoSite, SIGNOR; PMID 33217317]; MAPK3 [PhosphoSite, SIGNOR; PMID 33217317]
Phosphorylation at Ser50 by MAPK1 [PhosphoSite, SIGNOR; PMID 33217317]; MAPK3 [PhosphoSite, SIGNOR; PMID 33217317]
Phosphorylation at Ser525 by MAPK1 [PhosphoSite, SIGNOR; PMID 33217317]; MAPK3 [PhosphoSite, SIGNOR; PMID 33217317]
Binding partners, no direction known: METTL14 [DIP, HINT, IntAct; PMID 24316715, 24394384, 27281194, 26496610, 27373337, 27627798, 29507755, 32159918, 33902106, 33961781, 34237194, 34431664, 37548590, 38470714]

Intercellular roles and location: intracellular

Target: METTL3
Identifier: Q86U44
Protein name: N(6)-adenosine-methyltransferase catalytic subunit METTL3